Gram-negative bacteria and their lipopolysaccharides in Alzheimer’s disease: pathologic roles and therapeutic implications
Gram-negative bacteria and their lipopolysaccharides in Alzheimer’s disease: pathologic roles and therapeutic implications. Hyeon soo Kim, et al. Transl Neurodegener. 2021;10:49. PMC8650380, F1

Mechanisms of gram-negative bacteria penetration to the central nervous system. ① The gram-negative bacteria-derived exotoxins provoke detachment of endothelial cells, and the gram-negative bacteria-induced inflammatory cytokines induce disruption of the tight junction at the blood-brain barrier (BBB). These impairments of BBB allow the gram-negative bacteria to pass through the brain in the paracellular pathway. ② The gram-negative bacteria-derived exotoxins directly influence endothelial necrosis. ③ The gram-negative bacteria are transported to the brain via vesicular transport of macromolecules, such as outer membrane protein A (OmPA), invasion of the brain endothelium protein A (IbeA), endothelial receptors beta-form of the heat-shock gp96 (Ecgp96), and contactin-associated protein 1 (CaspR1). ④ The cranial nerve can be a pathway for gram-negative bacteria to enter the brain without penetrating the BBB. CNS: Central nervous system; iNOS: Inducible nitric oxide synthase; PNS: peripheral nervous system

Candidate Homo sapiens genes, from OCR of the figure and alias matching: NOS2, ISYNA1, ERVK-8, ERVK-10, ERVK-9, ERVK-21, ERVK-18, ERVK-25, ERVK-24, ERVK-19, CENPF, PRMT1, PDE7A, SLC46A1, CYCSP51
